# 3-beta-hydroxysteroid-Delta(8),Delta(7)-isomerase (EBP, UniProt Q15125)

Organism: Homo sapiens
EC: 5.3.3.5

## Function
Catalyzes the conversion of Delta(8)-sterols to their corresponding Delta(7)-isomers.

## Reactions catalysed
Lathosterol => 5a-Cholest-8-en-3b-ol
Zymosterol intermediate 2 => 5a-Cholesta-7,24-dien-3b-ol
7-Dehydrocholesterol + NADPH => Cholesterol + NADP
Zymosterol => 5a-Cholesta-7,24-dien-3b-ol
5a-Cholest-8-en-3b-ol => Lathosterol